TAAR6-mediated olfactory signaling via G-alpha-olf ("olfactory", activating adenylate cyclase) following activation by beta-phenylethylamine (Human).
GO-CAM causal activity model. Organism: Homo sapiens.

Activities in causal order:
1. trace-amine receptor activity, enabled by TAAR6 [GO_REF:0000024]
   input: GNAL [GO_REF:0000024]
   occurs in: plasma membrane (part of olfactory epithelium) [PMID 37225986]
   part of: adenylate cyclase-activating G protein-coupled receptor signaling pathway (part of sensory perception of smell) [GO_REF:0000024]
   small-molecule activator (+): 2-phenylethanaminium
   directly positively regulates (+) step 2 (GNAL G protein activity)
2. G protein activity, enabled by GNAL [GO_REF:0000024]
   occurs in: cytoplasmic side of plasma membrane (part of olfactory epithelium) [GO_REF:0000024]
   part of: adenylate cyclase-activating G protein-coupled receptor signaling pathway (part of sensory perception of smell) [GO_REF:0000024]
   directly positively regulates (+) step 3 (ADCY3 adenylate cyclase activity) [GO_REF:0000024]
3. adenylate cyclase activity, enabled by ADCY3 [GO_REF:0000024]
   occurs in: plasma membrane (part of olfactory epithelium) [GO_REF:0000024]
   output: 3',5'-cyclic AMP [GO_REF:0000024]
   part of: adenylate cyclase-activating G protein-coupled receptor signaling pathway (part of sensory perception of smell) [GO_REF:0000024]

Gene products: ADCY3, GNAL, TAAR6